a holo-[acyl-carrier protein]  (Acyl carrier protein, acpP, UniProt P0A6A8)

Organism: Escherichia coli K-12

Function:
Carrier of the growing fatty acid chain in fatty acid biosynthesis.

Reactions it takes part in:
Malonyl-CoA + a holo-[acyl-carrier protein]  => Coenzyme A + a malonyl-[acp]; catalysed by malonyl-CoA-ACP transacylase
LysoPA(18:1(9Z)/0:0) + acyl-[acp]  => DG(22:6(4Z,7Z,10Z,13Z,16Z,19Z)/18:1(11Z)/0:0) + a holo-[acyl-carrier protein] ; catalysed by 1-acylglycerol-3-phosphate O-acyltransferase
Glycerol 3-phosphate + acyl-[acp]  => a holo-[acyl-carrier protein]  + LysoPA(18:1(9Z)/0:0); catalysed by glycerol-3-phosphate acyltransferase
LysoPA(18:1(9Z)/0:0) + acyl-[acp]  => DG(19:1(9Z)/18:1(9Z)/0:0) + a holo-[acyl-carrier protein] ; catalysed by 1-acylglycerol-3-phosphate O-acyltransferase
LysoPA(18:1(9Z)/0:0) + acyl-[acp]  => a holo-[acyl-carrier protein]  + DG(18:1(9Z)/18:1(9Z)/0:0); catalysed by 1-acylglycerol-3-phosphate O-acyltransferase